A drug

## Properties
* Component: Ginseng, Dioscorea rhizome, Nelumbo seed, Poria sclerotium, Citrus unshiu peel, Alisma rhizome, Haw, Glycyrrhiza, (Atractylodes rhizome | Atractylodes lancea rhizome)

## Efficacy
* Antidiarrheal, Anti-inflammatory, Digestant, Stomachic

This drug is Keihito.
KEGG drug D06952

## Classification
* Therapeutic category of drugs in Japan > 5  Crude drugs and Chinese medicine formulations > 52  Traditional Chinese medicines > 520  Traditional Chinese medicines > 5200  Traditional Chinese medicines
* Risk category of Japanese OTC drugs > Second-class OTC drugs > TCM formulas > Keihito
* Traditional Chinese Medicine in Japan > Formulas > Formulas for stomach > Antidiarrheal and antiemetic formulas

## Comment
* Therapeutic category: 5200
* Product: D06952<JP>

## Cross-references
* PubChem: 51091294
